# Pentraxin-4 (gene PTX4, UniProt Q96A99, HMDBP07851, locus 16p13.3)

Organism: Homo sapiens
Location: Secreted (Potential)
General function: Involved in metal ion binding
Domains: Pentaxin (PF00354)

## Associated metabolites
Calcium

## References
PMID 11157797, PMID 20357257